iECIAI39_1322: Glycolysis/Gluconeogenesis
Organism: Escherichia coli IAI39
22 reactions and 32 genes.

1. Glucose-1-phosphatase (G1PPpp), EC 3.1.3.10
   D-Glucose 1-phosphate + H2O => D-Glucose + Phosphate  (periplasm)
   Genes: agp

2. Enolase (ENO), EC 4.2.1.11
   D-Glycerate 2-phosphate <=> H2O + Phosphoenolpyruvate  (cytosol)
   Genes: eno

3. Pyruvate kinase (PYK), EC 2.7.1.40
   ADP + H+ + Phosphoenolpyruvate => ATP + Pyruvate  (cytosol)
   Genes: pykA or pykF

4. Pyruvate dehydrogenase (PDH), EC 1.8.1.4, 1.2.1.51, 1.2.4.1, 2.3.1.12
   Coenzyme A + Nicotinamide adenine dinucleotide + Pyruvate => Acetyl-CoA + CO2 + Nicotinamide adenine dinucleotide - reduced  (cytosol)
   Genes: aceE and aceF and lpd

5. Phosphoenolpyruvate synthase (PPS), EC 2.7.9.2
   ATP + H2O + Pyruvate => AMP + 2 H+ + Phosphoenolpyruvate + Phosphate  (cytosol)
   Genes: pps

6. Phosphoglycerate mutase (PGM), EC 5.4.2.1, 5.4.2.11, 5.4.2.12
   D-Glycerate 2-phosphate <=> 3-Phospho-D-glycerate  (cytosol)
   Genes: gpmI or ytjC or gpmA

7. Phosphoglycerate kinase (PGK), EC 2.7.2.3
   3-Phospho-D-glycerate + ATP <=> 3-Phospho-D-glyceroyl phosphate + ADP  (cytosol)
   Genes: pgk

8. Glyceraldehyde-3-phosphate dehydrogenase (GAPD), EC 1.2.1.12, 1.2.1.59
   Glyceraldehyde 3-phosphate + Nicotinamide adenine dinucleotide + Phosphate <=> 3-Phospho-D-glyceroyl phosphate + H+ + Nicotinamide adenine dinucleotide - reduced  (cytosol)
   Genes: gapA

9. Fructose 6-phosphate aldolase (F6PA), EC 4.1.2
   D-Fructose 6-phosphate <=> Dihydroxyacetone + Glyceraldehyde 3-phosphate  (cytosol)
   Genes: fsaA or fsaB

10. Fructose-bisphosphate aldolase (FBA), EC 4.1.2.13
   D-Fructose 1,6-bisphosphate <=> Dihydroxyacetone phosphate + Glyceraldehyde 3-phosphate  (cytosol)
   Genes: fbaB or ydjI or fbaA

11. Triose-phosphate isomerase (TPI), EC 5.3.1.1
   Dihydroxyacetone phosphate <=> Glyceraldehyde 3-phosphate  (cytosol)
   Genes: tpiA

12. Fructose-bisphosphatase (FBP), EC 3.1.3.11
   D-Fructose 1,6-bisphosphate + H2O => D-Fructose 6-phosphate + Phosphate  (cytosol)
   Genes: glpX or fbp or yggF

13. Phosphofructokinase (PFK), EC 2.7.1.11
   ATP + D-Fructose 6-phosphate => ADP + D-Fructose 1,6-bisphosphate + H+  (cytosol)
   Genes: pfkA or pfkB

14. Glucose-6-phosphate isomerase (PGI), EC 5.3.1.9
   D-Glucose 6-phosphate <=> D-Fructose 6-phosphate  (cytosol)
   Genes: pgi

15. Glucose-6-phosphate phosphatase (G6PP), EC 3.1.3.9, 3.1.3.58
   D-Glucose 6-phosphate + H2O => D-Glucose + Phosphate  (cytosol)
   Genes: ybiV

16. Hexokinase (D-glucose:ATP) (HEX1), EC 2.7.1.1, 2.7.1.2
   ATP + D-Glucose => ADP + D-Glucose 6-phosphate + H+  (cytosol)
   Genes: glk

17. 1,4-alpha-glucan branching enzyme (glycogen -> bglycogen) (GLBRAN2), EC 2.4.1.18
   Glycogen => Branching glycogen  (cytosol)
   Genes: glgB

18. Glycogen phosphorylase (GLCP2), EC 2.4.1.1
   Branching glycogen + Phosphate => D-Glucose 1-phosphate  (cytosol)
   Genes: malP

19. Glucose-1-phosphate adenylyltransferase (GLGC), EC 2.7.7.27
   ATP + D-Glucose 1-phosphate + H+ => ADPglucose + Diphosphate  (cytosol)
   Genes: glgC

20. Glycogen synthase (ADPGlc) (GLCS1), EC 2.4.1.21
   ADPglucose => ADP + Glycogen + H+  (cytosol)
   Genes: glgA

21. Glycogen phosphorylase (GLCP)
   Glycogen + Phosphate => D-Glucose 1-phosphate  (cytosol)
   Genes: malP

22. Glycogen debranching enzyme (bglycogen -> glycogen) (GLDBRAN2), EC 2.4.1.18
   Branching glycogen => Glycogen  (cytosol)
   Genes: glgX

Genes: fsaA, fsaB, fbaB, ydjI, fbaA, glpX, fbp, yggF, ybiV, agp, gapA, glgB, malP, glgA, glgX, glgC, glk, eno, gpmI, ytjC, gpmA, aceE, aceF, lpd, pfkA, pfkB, pgi, pgk, pps, pykA, pykF, tpiA